antimycin biosynthesis (MetaCyc pathway; reactions matched in BKMS-react)

1. acyl-CoA + C8-hydroxy antimycin = antimycin + coenzyme A
   enzyme:  (EC 2.3.1.M107)
   note: natural substrates, generic
   ids: MetaCyc RXN-23194
2. anthranilate + holo [AntG acyl-carrier protein] + ATP = anthraniloyl-[AntG acyl-carrier protein] + diphosphate + AMP
   enzyme:  (EC 6.2.1)
   note: natural substrates, generic, protein
   ids: MetaCyc RXN-23195
3. anthraniloyl-[AntG acyl-carrier protein] + dioxygen + NADPH + H+ = 1,2-epoxyanthraniloyl-[AntG acyl-carrier protein] + H2O + NADP+
   enzyme:  (EC 1.14.13)
   note: natural substrates, generic, protein
   ids: MetaCyc RXN-23196
4. L-threonine + [AntC non-ribosomal peptide synthase] + ATP = L-threonyl-[AntC non-ribosomal peptide synthase] + AMP + diphosphate
   enzyme: L-threonine-[L-threonyl-carrier protein] ligase (EC 6.2.1.70) [Bacillus subtilis subsp. subtilis str. 168 dhbF]
   note: natural substrates, generic, protein
   ids: MetaCyc RXN-23199
5. pyruvate + [AntC non-ribosomal peptide synthase] + ATP = pyruvoyl-[AntC non-ribosomal peptide synthase] + AMP + diphosphate
   enzyme:  (EC 6.2.1)
   note: natural substrates, generic, protein
   ids: MetaCyc RXN-23201
6. 3-aminosalicyl-[AntG acyl-carrier protein] + N10-formyltetrahydrofolate = 3-formamidosalicyl-[AntG acyl-carrier protein] + tetrahydrofolate
   enzyme:  (EC 2.1.2)
   note: natural substrates, generic, protein
   ids: MetaCyc RXN-23203
7. 2-carboxy-CoA + NADP+ = (2E)-2-enoyl-CoA + CO2 + NADPH
   enzyme:  (EC 1.3.1)
   note: natural substrates
   ids: MetaCyc RXN-23204
8. antimycin intermediate 2-[AntC non-ribosomal peptide synthase] + 2-carboxy-CoA + holo [AntD polyketide synthase] + H+ = antimycin intermediate 3-[AntD polyketide synthase] + [AntC non-ribosomal peptide synthase] + coenzyme A + CO2
   enzyme: no enzyme assigned
   note: natural substrates, generic, polymer, protein
   ids: MetaCyc RXN-23205
9. antimycin intermediate 4-[AntD polyketide synthase] + NADP+ = antimycin intermediate 3-[AntD polyketide synthase] + NADPH + H+
   enzyme:  (EC 1.1.1)
   note: natural substrates, generic, polymer, protein
   ids: MetaCyc RXN-23206
10. antimycin intermediate 4-[AntD polyketide synthase] = C8-hydroxy antimycin + holo [AntD polyketide synthase]
   enzyme: no enzyme assigned
   note: natural substrates, generic, polymer, protein
   ids: MetaCyc RXN-23207
11. 1,2-epoxyanthraniloyl-[AntG acyl-carrier protein] = 3-aminosalicyl-[AntG acyl-carrier protein]
   enzyme: no enzyme assigned
   note: natural substrates, generic, protein
   ids: MetaCyc RXN-23197
12. 3-formamidosalicyl-[AntG acyl-carrier protein] + L-threonyl-[AntC non-ribosomal peptide synthase] = antimycin intermediate 1-[AntC non-ribosomal peptide synthase] + holo [AntG acyl-carrier protein] + H+
   enzyme: no enzyme assigned
   note: natural substrates, generic, protein
   ids: MetaCyc RXN-23200
13. antimycin intermediate 1-[AntC non-ribosomal peptide synthase] + pyruvoyl-[AntC non-ribosomal peptide synthase] + NADPH + H+ = antimycin intermediate 2-[AntC non-ribosomal peptide synthase] + [AntC non-ribosomal peptide synthase] + NADP+
   enzyme: no enzyme assigned
   note: natural substrates, generic, protein
   ids: MetaCyc RXN-23202
Gene names in square brackets are Swiss-Prot proteins with that EC number.